Target: RBM11
Organism: Homo sapiens
Identifier: P57052
Protein name: Splicing regulator RBM11

Regulation collected from pathway and interaction resources:
- Binding partners, no direction known: PCBP1 [HPRD, SPIKE; PMID 16713569]; RHOXF2 [HPRD, SPIKE; PMID 16189514]; ZCCHC8 [HINT, IntAct; PMID 33961781, 35914814]

Intercellular roles and location: intracellular